Pathway figure: Comparison of traditional Embden-Meyerhof-Parnas pathway with the modified pathway in the archaeon P
Paper: Physiological, Metabolic and Biotechnological Features of Extremely Thermophilic Microorganisms. James A. Counts, et al. Wiley Interdiscip Rev Syst Biol Med. ;9(3):10.1002/wsbm.1377. PMC5400732, F3

Caption: Comparison of traditional Embden-Meyerhof-Parnas pathway with the modified pathway in the archaeon P. furiosus. Included are three fermentative pathways which utilize the reduced ferredoxin produced via glycolysis. Enzyme abbreviations: hydrogenase (hyd), ferredoxin:NADP oxidoreductase (FNOR), glutamate deaminase (GD), alanine aminotransferase (AT), and NADP:sulfur oxidoreductase (NSOR).
